sn-glycero-3-Phospho-1-inositol (cpd00902) in ModelSEED biochemistry

formula C9H18O11P, charge -1, mass 333.0; SMILES O=P([O-])(OC[C@H](O)CO)O[C@@H]1[C@H](O)[C@H](O)[C@@H](O)[C@H](O)[C@H]1O; InChIKey BMVUIWJCUQSHLZ-UJGXJMNGSA-M

Synonyms: (2R)-2,3-dihydroxypropyl (1S,2R,3R,4S,5S,6R)-2,3,4,5,6-pentahydroxycyclohexyl phosphate; (2S)-2,3-dihydroxypropyl (1S,2R,3R,4S,5S,6R)-2,3,4,5,6-pentahydroxycyclohexyl phosphate; 1-(sn-glycero-3-phospho)-1D-myo-inositol; 1-(sn-Glycero-3-phospho)-1D-myo-inositol; 1-(sn-glycero-3-Phospho)-1D-myo-inositol; 1-(sn-glycero-3-phospho)-1D-myo-inositol(1-); 1D-myo-inositol 1-[(2R)-2,3-dihydroxypropyl phosphate]; GroPIns

KEGG C01225; MetaCyc CPD-541; ChEBI 58444; BiGG g3pi

Formed in:
- H2O [inside] + ATP [inside] + sn-glycero-3-Phospho-1-inositol [outside] => ADP [inside] + Phosphate [inside] + H+ [inside] + sn-glycero-3-Phospho-1-inositol [inside] (rxn08563)
- sn-glycero-3-Phospho-1-inositol [inside] <=> sn-glycero-3-Phospho-1-inositol [outside] (rxn08564)
- H2O + 0.005 1-Phosphatidyl-myo-inositol <=> 0.27 Palmitate + 0.5 sn-glycero-3-Phospho-1-inositol + 0.05 ocdca + 0.02 Decanoate + 0.06 ddca + 0.1 Myristic acid + 0.17 hexadecenoate + 0.24 octadecenoate + 0.09 octadecadienoate (n-C18:2) (rxn13381)
- D-fructose-1,6-bisphosphate => Glycerone-phosphate + sn-glycero-3-Phospho-1-inositol (rxn30127)
- D-fructose-6-phosphate + D-Erythrose4-phosphate => Sedoheptulose7-phosphate + sn-glycero-3-Phospho-1-inositol (rxn30198)
- NADH + 1,3-Bisphospho-D-glycerate => NAD + Phosphate + sn-glycero-3-Phospho-1-inositol (rxn30199)
- D-Xylulose5-phosphate + alpha-D-Ribose 5-phosphate => Sedoheptulose7-phosphate + sn-glycero-3-Phospho-1-inositol (rxn30200)
- Glycerone-phosphate => sn-glycero-3-Phospho-1-inositol (rxn30201)
- L-Serine + C'-(3-Indolyl)-glycerol 3-phosphate <=> H2O + L-Tryptophan + sn-glycero-3-Phospho-1-inositol (rxn30202)
- 2 H2O + L-1-phosphatidyl-inositols <=> sn-glycero-3-Phospho-1-inositol + 2 a carboxylate (rxn50125)
- H2O + 1-Acylglycerophosphoinositol <=> Carboxylic acid + sn-glycero-3-Phospho-1-inositol (rxn50126)
- 2 1-Acylglycerophosphoinositol <=> sn-glycero-3-Phospho-1-inositol + L-1-phosphatidyl-inositols (rxn50147)
- H2O + 1-(9Z-octadecenoyl)-sn-glycero-3-phospho-(1D-myo-inositol) => H+ + Oleate + sn-glycero-3-Phospho-1-inositol (rxn51944)
Consumed in:
- H2O + sn-glycero-3-Phospho-1-inositol => H+ + Glycerol-3-phosphate + L-Inositol (rxn00889, EC 3.1.4.44, 3.1.4.46)
- H2O + sn-glycero-3-Phospho-1-inositol => H+ + Glycerol + Inositol 1-phosphate (rxn02389, EC 3.1.4.43)